Relations of Homo sapiens TTLL1 in Comparative Toxicogenomics Database, through Pathway Commons

TTLL1 is affected by (-)-epigallocatechin 3-gallate [PMID 22079256]; N(alpha)-methyl-L-tryptophan [PMID 31054353]; acrylamide [PMID 32763439]; bisphenol A [PMID 29275510]; cisplatin [PMID 27392435]; copper(II) sulfate [PMID 19549813]; doxorubicin [PMID 29803840]; endosulfan [PMID 26722802]; nickel atom [PMID 25583101]; niclosamide [PMID 36318118]; paracetamol [PMID 22230336, 26690555, 33387578]; potassium chromate [PMID 22079256]; silicon dioxide [PMID 25351596]; sodium arsenite [PMID 25879800]; sunitinib [PMID 31533062]; valproic acid [PMID 23179753, 24935251, 29154799].